Pathway: L-leucine biosynthesis
Organism: Staphylococcus saprophyticus subsp. saprophyticus (strain ATCC 15305 / DSM 20229 / NCIMB 8711 / NCTC 7292 / S-41)

Class: Amino-acid biosynthesis

Sub-pathway: L-leucine from 3-methyl-2-oxobutanoate
Step 1 of 4: 2-isopropylmalate synthase, gene leuA (SSP0821), UniProt Q49Z12, EC 2.3.3.13
  3-methyl-2-oxobutanoate + acetyl-CoA + H2O = (2S)-2-isopropylmalate + CoA + H(+) [RHEA:21524]
  Cofactors: Mn(2+)
  Location: Cytoplasm
  Function: Catalyzes the condensation of the acetyl group of acetyl-CoA with 3-methyl-2-oxobutanoate (2-ketoisovalerate) to form 3-carboxy-3-hydroxy-4-methylpentanoate (2-isopropylmalate).
  Evidence for the pathway: by sequence model
Step 2 of 4: 3-isopropylmalate dehydratase large subunit, gene leuC (SSP0819), UniProt Q49Z14, EC 4.2.1.33
  (2R,3S)-3-isopropylmalate = (2S)-2-isopropylmalate [RHEA:32287]
  Cofactors: [4Fe-4S] cluster
  Evidence for the pathway: by sequence model
Step 2 of 4: 3-isopropylmalate dehydratase small subunit, gene leuD (SSP0818), UniProt Q49Z15, EC 4.2.1.33
  (2R,3S)-3-isopropylmalate = (2S)-2-isopropylmalate [RHEA:32287]
  Function: Catalyzes the isomerization between 2-isopropylmalate and 3-isopropylmalate, via the formation of 2-isopropylmaleate.
  Evidence for the pathway: by sequence model
Step 3 of 4: 3-isopropylmalate dehydrogenase, gene leuB (SSP0820), UniProt Q49Z13, EC 1.1.1.85
  (2R,3S)-3-isopropylmalate + NAD(+) = 4-methyl-2-oxopentanoate + CO2 + NADH [RHEA:32271]
  Cofactors: Mg(2+), Mn(2+)
  Location: Cytoplasm
  Evidence for the pathway: by sequence model
